Epoxydocosahexaenoate
=====================

SwissLipids class SLM:000782313.
Parent class: Docosanoid derivatives
ChEBI: CHEBI:157774
Lipid structures in the class: 1